Organism: Homo sapiens

Regulation collected from pathway and interaction resources:
- Binding partners, no direction known: MRAP [HINT, Lit-BM-17; PMID 19329486, 20371771]; [this gene product] [HINT, Lit-BM-17; PMID 19329486, 20371771]

Intercellular roles and location: intracellular, plasma membrane, receptor, transmembrane, transmembrane predicted

Target: MRAP2
Identifier: Q96G30
Protein name: Melanocortin-2 receptor accessory protein 2